An enzyme

Reaction:
- iron(III)-enterobactin + 3 H2O = iron(III)-N-(2,3-dihydroxybenzoyl)-L-serine complex + 2 N-(2,3-dihydroxybenzoyl)-L-serine (overall reaction)
- (1a) iron(III)-enterobactin + H2O = iron(III)-N-(2,3-dihydroxybenzoyl)-L-serine trimer complex
- (1b) iron(III)-N-(2,3-dihydroxybenzoyl)-L-serine trimer complex + H2O = iron(III)-N-(2,3-dihydroxybenzoyl)-L-serine dimer complex + N-(2,3-dihydroxybenzoyl)-L-serine
- (1c) iron(III)-N-(2,3-dihydroxybenzoyl)-L-serine dimer complex + H2O = iron(III)-N-(2,3-dihydroxybenzoyl)-L-serine complex + N-(2,3-dihydroxybenzoyl)-L-serine

Substrates:
- iron(III)-enterobactin; H2O; iron(III)-N-(2,3-dihydroxybenzoyl)-L-serine trimer complex; iron(III)-N-(2,3-dihydroxybenzoyl)-L-serine dimer complex

Products:
- iron(III)-N-(2,3-dihydroxybenzoyl)-L-serine complex; N-(2,3-dihydroxybenzoyl)-L-serine; iron(III)-N-(2,3-dihydroxybenzoyl)-L-serine trimer complex; iron(III)-N-(2,3-dihydroxybenzoyl)-L-serine dimer complex

This enzyme is iron(III)-enterobactin esterase.
EC 3.1.1.108
Class: Hydrolases > Acting on ester bonds > Carboxylic-ester hydrolases
Systematic name: iron(III)-enterobactin hydrolase
Also called: fes (gene name); pfeE (gene name); enterochelin hydrolase; enterochelin esterase; ferric enterobactin esterase

Comment:
- The enzyme, isolated from the bacterium Escherichia coli, allows the bacterium to grow in limited iron conditions. It can also act on enterobactin (with no complexed iron) and the aluminium(III) analogue of iron(III)-enterobactin. The trimer formed is further hydrolysed to form the dimer and the monomer.

Orthologs:
- iron(III)-enterobactin esterase (pfeE, K23722)
- iron(III)-enterobactin esterase (fes, K07214): E. coli fes

History:
- EC 3.1.1.108 created 2019

References:
- O'Brien IG et al. Enterochelin hydrolysis and iron metabolism in Escherichia coli. Biochim Biophys Acta 237:537-49 (1971) PMID:4330269
- Greenwood KT and Luke RK. Enzymatic hydrolysis of enterochelin and its iron complex in Escherichia Coli K-12. Properties of enterochelin esterase. Biochim Biophys Acta 525:209-18 (1978) PMID:150859
- Pettis GS and McIntosh MA. Molecular characterization of the Escherichia coli enterobactin cistron entF and  coupled expression of entF and the fes gene. J Bacteriol 169:4154-62 (1987) PMID:3040679
- Brickman TJ and McIntosh MA. Overexpression and purification of ferric enterobactin esterase from Escherichia coli. Demonstration of enzymatic hydrolysis of enterobactin and its iron complex. J Biol Chem 267:12350-5 (1992) PMID:1534808
- Winkelmann G et al. HPLC separation of enterobactin and linear 2,3-dihydroxybenzoylserine derivatives: a study on mutants of Escherichia coli defective in regulation (fur), esterase (fes) and transport (fepA). Biometals 7:149-54 (1994) PMID:8148617
- Perraud Q et al. A Key Role for the Periplasmic PfeE Esterase in Iron Acquisition via the Siderophore Enterobactin in Pseudomonas aeruginosa. ACS Chem Biol 13:2603-2614 (2018) PMID:30086222
